Malonyl-CoA biosynthesis in Coxiella burnetii (strain CbuK_Q154) (Coxiella burnetii (strain Q154))

Class: Lipid metabolism

Sub-pathway: malonyl-CoA from acetyl-CoA
Step 1 of 1: Acetyl-coenzyme A carboxylase carboxyl transferase subunit alpha, gene accA (CbuK_1738), UniProt B6J4K5, EC 2.1.3.15
  N(6)-carboxybiotinyl-L-lysyl-[protein] + acetyl-CoA = N(6)-biotinyl-L-lysyl-[protein] + malonyl-CoA [RHEA:54728]
  Location: Cytoplasm
  Evidence for the pathway: by sequence model
